Type: protein
Organism: Homo sapiens

Curated causal relations that act on it:
1. Goserelin (chemical) up-regulates the activity of [this protein] by chemical activation.
  Evidence (PMID 22416801; Homo sapiens, prostate cancer cell line): The efficacy of degarelix compared with a GnRH agonist (goserelin, plus flare protection with bicalutamide) was evaluated in a 12‐week trial in men with lower urinary tract symptoms secondary to prostate cancer.
2. leuprolide (chemical) up-regulates the activity of [this protein] by chemical activation.
  Evidence (PMID 31160049; Homo sapiens, HEK-293A cell; Ligand-GPCR dataset): Here we systematically quantified ligand-induced interactions between 148 GPCRs and all 11 unique G alpha subunit C-termini. For each receptor, we probed chimeric G alpha subunit activation via a transforming growth factor-alpha (TGF alpha) shedding response in HEK293 cells lacking endogenous Gq/11- and G12/13- signaling.   We defined positive coupling if any member of the subfamily scored LogRAi ≥ -1 and negative coupling if all of the members scored LogRAi < -1 (Figure 3A-B). ROC analysis gives AUC = 0.78 (Figure S4A) when considering high-confidence known coupling data and suggested a threshold of LogRAi ≥ -1.0 for defining true couplings.   The score associated to this interaction has a LogRAi ≥ -1.0.
3. leuprolide acetate (chemical) up-regulates the activity of [this protein] by chemical activation.
  Evidence (PMID 22416801; Homo sapiens): Clinical data have shown that the GnRH antagonist, degarelix, is associated with more rapid PSA suppression and improved PSA PFS compared with the GnRH agonist, leuprolide.
4. abarelix (chemical) down-regulates the activity of [this protein] by chemical inhibition.
  Evidence (PMID 22416801; Homo sapiens, prostate cancer cell line): Two GnRH antagonists are currently available: abarelix and degarelix.
5. degarelix (chemical) down-regulates the activity of [this protein] by chemical inhibition.
  Evidence (PMID 22416801; Homo sapiens, prostate cancer cell line): Two GnRH antagonists are currently available: abarelix and degarelix.

Regulated entity: GNRHR
Identifier: P30968
Protein name: Gonadotropin-releasing hormone receptor